Reaction: Delta12-Prostaglandin J2 + 2 H(+) + glutathione = S-(9-deoxy-delta9,12-PGD2)-glutathione
Mass and charge balanced.

The same reaction in each source database:
- BiGG: S-(9-deoxy-delta9,12-PGD2)-glutathione = Reduced glutathione + Delta12-Prostaglandin J2

Names: RE3534

Source identifiers: BiGG RE3534C, BiGG RE3534M, BiGG RE3534R
MetaNetX MNXR103952
